Pathway figure: ApoE–Reelin pathway of resilience in neurons
Paper: Protective genetic variants against Alzheimer’s disease. Claudia Marino, et al. Lancet Neurol. 2025 Jun;24(6). PMC12614636, F1

Caption: The intraneuronal pathway is activated upon interaction between Reelin or ApoE and heparan sulphate proteoglycans, followed by binding to the ApoE receptor. Once the Reelin–ApoE receptor complex is internalised, the rapid phosphorylation of DAB1 leads to AKT activation and subsequent inhibition of GSK3β, thus resulting in reduced tau phosphorylation. pDAB1 activity is controlled by fast ubiquitination and degradation. HSPG=heparan sulfate proteoglycans. Figure created with BioRender.com
